Curated chemical-gene interactions, Comparative Toxicogenomics Database
Organism: organism not stated

Effects on cell and tissue processes:
- the compound results in increased apoptotic process (PMID 18260616)
- the compound results in decreased cell population proliferation (PMID 18260616)

Compound: 1-methyl-2-(3',4',5'-trimethoxybenozyl)-3-amino-7-methoxyindole (MeSH C529300)
